MNXR166150: beta-apiosyl-beta-glucosidase

Reaction: beta-D-apiofuranosyl-(1->6)-D-glucose (MNXM1106905) + dalnigrein (MNXM17145) + H(+) (MNXM1) = dalnigrein beta-D-apiofuranosyl-(1->6)-beta-D-glucopyranoside (MNXM48713) + H2O (WATER)
Mass and charge balanced.
EC numbers: 3.2.1.161 (beta-apiosyl-beta-glucosidase)

The same reaction in each source database:
- Rhea 21488: dalnigrein beta-D-apiofuranosyl-(1->6)-beta-D-glucopyranoside + H2O = dalnigrein + beta-D-apiofuranosyl-(1->6)-D-glucopyranose + H(+)
